EC 1.3.99.31: phytoene desaturase (lycopene-forming) (BRENDA) (part 2 of 2)

Ding, B.Y.; Niu, J.; Shang, F.; Yang, L.; Chang, T.Y.; Wang, J.J. Characterization of the geranylgeranyl diphosphate synthase gene in Acyrthosiphon pisum (Hemiptera Aphididae) and its association with carotenoid biosynthesis (2019), Front. Physiol., 10, 1398 .
Organisms: Blakeslea trispora, Mycolicibacterium aurum, Pantoea agglomerans, Pantoea ananatis, Rhodospirillum rubrum, Rhodospirillum rubrum ATCC 11170, Rhodospirillum rubrum ATH 1.1.1, Rhodospirillum rubrum DSM 467, Rhodospirillum rubrum LMG 4362, Rhodospirillum rubrum NCIMB 8255, Rhodospirillum rubrum S1
Variants: competition between lycopene cyclase and the phytoene desaturases modified the distribution between carotene intermediates when expressed in yeast in the context of the full beta-carotene production pathway [Pantoea ananatis, Blakeslea trispora, Mycolicibacterium aurum, Rhodospirillum rubrum, Pantoea agglomerans]
Cloning: gene carB, sequence comparisons and phylogenetic analysis, recombinant expression in Escherichia coli [Blakeslea trispora]; gene crtI, sequence comparisons and phylogenetic analysis, recombinant expression in Escherichia coli [Pantoea ananatis, Mycolicibacterium aurum, Pantoea agglomerans]; gene Rhu_A0493, sequence comparisons and phylogenetic analysis, recombinant expression in Escherichia coli [Rhodospirillum rubrum]
Names used: CarB [Blakeslea trispora]; CrtI [Pantoea ananatis, Blakeslea trispora, Mycolicibacterium aurum, Rhodospirillum rubrum, Pantoea agglomerans]; PDS [Pantoea ananatis, Blakeslea trispora, Mycolicibacterium aurum, Rhodospirillum rubrum, Pantoea agglomerans]; phytoene desaturase [Pantoea ananatis, Blakeslea trispora, Mycolicibacterium aurum, Rhodospirillum rubrum, Pantoea agglomerans]; Rru_A0493 [Rhodospirillum rubrum]

Wang, E.; Dong, C.; Zhang, P.; Roberts, T.; Park, R. Carotenoid biosynthesis and the evolution of carotenogenesis genes in rust fungi (2021), Fungal Biol., 125, 400-411 .
Organisms: Puccinia graminis f. sp. tritici, Puccinia graminis f. sp. tritici CRL 75-36-700-3, Puccinia graminis f. sp. tritici race SCCL
Protein: PGTG_19044 (E3L8P0) [Puccinia graminis f. sp. tritici, Puccinia graminis f. sp. tritici CRL 75-36-700-3, Puccinia graminis f. sp. tritici race SCCL]
Natural substrates and products: 15-cis-phytoene + acceptor -> all-trans-phytofluene + reduced acceptor [Puccinia graminis f. sp. tritici, Puccinia graminis f. sp. tritici race SCCL, Puccinia graminis f. sp. tritici CRL 75-36-700-3]; all-trans-neurosporene + acceptor -> all-trans-lycopene + reduced acceptor [Puccinia graminis f. sp. tritici, Puccinia graminis f. sp. tritici race SCCL, Puccinia graminis f. sp. tritici CRL 75-36-700-3]; all-trans-phytofluene + acceptor -> all-trans-zeta-carotene + reduced acceptor [Puccinia graminis f. sp. tritici, Puccinia graminis f. sp. tritici race SCCL, Puccinia graminis f. sp. tritici CRL 75-36-700-3]; all-trans-zeta-carotene + acceptor -> all-trans-neurosporene + reduced acceptor [Puccinia graminis f. sp. tritici, Puccinia graminis f. sp. tritici race SCCL, Puccinia graminis f. sp. tritici CRL 75-36-700-3]
Function: evolution (carotenoid biosynthesis and the evolution of carotenogenesis genes in rust fungi, phylogenetic analysis, detailed overview. A part of the carotenoid biosynthesis pathway in rust fungi is elucidated, with only two genes, CrtYB and CrtI, catalysing the reactions from geranyl-geranyl diphosphate (GGPP) to gamma-carotene. The CrtI gene encodes a phytoene desaturase carries out four successive desaturations of phytoene, through the intermediates phytofluene and neurosporene to lycopene. The CrtYB gene encodes a bifunctional lycopene cyclase/phytoene synthase, which catalyses the condensation of two GGPP into phytoene, as well as the cyclisation of the Psi-end of lycopene to form gamma-carotene) [Puccinia graminis f. sp. tritici]; malfunction (wild-type Pgt produces reddish-brown urediniospores with yellow cytoplasmic carotenoid pigment and brownish spore wall pigments. Ethyl methanesulfonate (EMS)-induced mutants produce chocolate-coloured and yellow-coloured urediniospores, the mutants lack detectable cytoplasmic carotenoid pigments and sporewall pigments, respectively, viability and infection efficiency of these mutants compared to the corresponding wild-type forms, overview. Reduced fitness is found in the two colour mutants compared to the wild-type isolate, supporting a virulence function for carotenoid pigments in rust fungi, phenotypes, overview) [Puccinia graminis f. sp. tritici]; metabolism (the carotenoid biosynthesis pathway of Pgt is deduced from the results of the carotenoid pigment analysis and the gene complementation assay: the first C40 carotenoid, phytoene, is synthesised via the condensation of two molecules of GGPP, catalysed by the bifunctional lycopene cyclase/phytoene synthase encoded by the CrtYB gene. Subsequently, phytoene undergoes four steps of desaturation catalysed by the phytoene desaturase encoded by CrtI, through the intermediates phytofluene and neurosporene to lycopene. The CrtYB bifunctional lycopene cyclase/phytoene synthase then catalyses the cyclisation of one Psi-end of lycopene into gamma-carotene. beta-Carotene is not detected in the gene complementation assay) [Puccinia graminis f. sp. tritici]; physiological function (the CrtI gene encodes a phytoene desaturase carries out four successive desaturations of phytoene, through the intermediates phytofluene and neurosporene to lycopene) [Puccinia graminis f. sp. tritici]
Cloning: gene crtI, sequence comparisons and phylogenetic analysis, quantitative real-time reverse transcription PCR enzyme expression analysis, recombinant expression in Escherichia coli strain SIG10 [Puccinia graminis f. sp. tritici]
Names used: CrtI [Puccinia graminis f. sp. tritici]; PGT [Puccinia graminis f. sp. tritici]; PGTG_19044 [Puccinia graminis f. sp. tritici]; phytoene desaturase [Puccinia graminis f. sp. tritici]

Seo, Y.; Choi, S.; Nam, S.; Kim, G. Molecular cloning and characterization of the gene encoding phytoene desaturase from Kocuria gwangalliensis (2017), Microbiol. Biotechnol. Lett., 45, 226-235 .
Organisms: Kocuria gwangalliensis
Function: evolution the nucleotide sequence of the crtI gene compared with that of other species, including Kocuria rhizophila and Myxococcus xanthus, proves well conserved during evolution; metabolism the enzyme is involved in the lycopene biosynthetic pathway, overview; physiological function phytoene desaturase (CrtI), encoded by the gene crtI, catalyzes lycopene formation from phytoene and is an essential enzyme in the early steps of carotenoid biosynthesis. CrtI is one of the key enzymes regulating carotenoid biosynthesis and has been implicated as a rate-limiting enzyme of the pathway in various carotenoid synthesizing organisms
Variants: lycopene biosynthesis is confirmed when the plasmid pCcrtI is cotransformed into Escherichia coli containing the plasmid pRScrtEB carrying the crtE and crtB genes required for lycopene biosynthesis
Subunits: x * 57000, recombinant CrtI, SDS-PAGE
Cloning: gene crtI, DNA and amino acid sequence determination and analysis, sequence comparisons and phylogenetic tree, recombinant enzyme expression from plasmid pCcrt1 in Escherichia coli. Lycopene biosynthesis is confirmed when the plasmid pCcrtI is cotransformed into Escherichia coli containing the plasmid pRScrtEB carrying the crtE and crtB genes required for lycopene biosynthesis
Names used: CrtI; phytoene desaturase
Organism: Kocuria gwangalliensis H2DDY5

Choi, S.; Seo, Y.; Lim, H.; Nam, S.; Kim, G. Molecular cloning and overexpression of phytoene desaturase (CrtI) from Paracoccus haeundaensis (2018), Microbiol. Biotechnol. Lett., 46, 145-153 .
Organisms: Paracoccus haeundaensis
Protein: crtI (Q24K61)
Natural substrates and products: 15-cis-phytoene + FAD -> all-trans-phytofluene + FADH2; all-trans-neurosporene + FAD -> all-trans-lycopene + FADH2; all-trans-phytofluene + FAD -> all-trans-zeta-carotene + FADH2; all-trans-zeta-carotene + FAD -> all-trans-neurosporene + FADH2
Cofactors: FAD (required)
KM: kinetics
Localisation: cytoplasm (the phytoene desaturase is only expressed as water-soluble enzyme and found in the cytoplasm)
Subunits: x * 55000, recombinant enzyme, SDS-PAGE; the secondary structure of phytoene desaturase from Paracoccus haeundaensis may contain 18 beta-sheet structures, and 18 alpha-helices and random coil structures
pH optimum: 8 (assay at)
Temperature optimum: 25 °C (assay at)
pI: 8.8 (sequence calculation)
Cloning: gene crtI, DNA and amino acid sequence determination and analysis, recombinant enzyme expression in Escherichia coli strain BL21(DE3)
Names used: CrtI; phytoene desaturase